SEED subsystem: Quinate degradation

Functional roles, each with the reactions it catalyses.

Quinate/shikimate dehydrogenase [Pyrroloquinoline-quinone] (EC 1.1.99.25)
  Pyrroloquinoline-quinone + Quinate => 5-Dehydroquinate + PQQH2 (rxn01364)
3-dehydroquinate dehydratase (EC 4.2.1.10)
  5-Dehydroquinate <=> H2O + 3-Dehydroshikimate (rxn02213)
3-dehydroquinate dehydratase I (EC 4.2.1.10)
  5-Dehydroquinate <=> H2O + 3-Dehydroshikimate (rxn02213)
3-dehydroquinate dehydratase II (EC 4.2.1.10)
  5-Dehydroquinate <=> H2O + 3-Dehydroshikimate (rxn02213)
3-dehydroshikimate dehydratase
  3-Dehydroshikimate => H2O + Protocatechuate (rxn01188)
Shikimate 5-dehydrogenase (EC 1.1.1.25)
  NADP + Shikimate <=> NADPH + H+ + 3-Dehydroshikimate (rxn01740)
Shikimate/quinate 5-dehydrogenase I beta (EC 1.1.1.282)
  NADP + Shikimate <=> NADPH + H+ + 3-Dehydroshikimate (rxn01740)

Class: Metabolism of Aromatic Compounds > Peripheral pathways for catabolism of aromatic compounds